Regulon: ArgR regulon
Species: Shewanella sp MR-7
Database: RegPrecise 3
Biological process: Arginine degradation; Arginine biosynthesis
Effector: Arginine
Regulator family: ArgR
Regulator locus tag: Shewmr7_0613
Regulog: ArgR - Shewanellaceae
Regulator type: Transcription factor
Regulation mode: repressor (activator)
Size: 43 genes in 24 operons
Method: comparative genomics reconstruction; positions are relative to the first gene's start codon

Regulated operons:
Operon ilvG-ilvM-ilvD-ilvA
  Site: AGTGATTATTAAATCACA at -219 (score 4.5)
  ilvG (Shewmr7_3664): Acetolactate synthase large subunit (EC 2.2.1.6)
  ilvM (Shewmr7_3663): Acetolactate synthase small subunit (EC 2.2.1.6)
  ilvD (Shewmr7_3662): Dihydroxy-acid dehydratase (EC 4.2.1.9)
  ilvA (Shewmr7_3661): Threonine dehydratase biosynthetic (EC 4.3.1.19)
Operon SO0762
  Sites: CCAGAATTTTAATTTATT at -265 (score 3.8); TTCGATTAAAAATGCACC at -211 (score 4)
  SO0762 (Shewmr7_0590): Isochorismate hydrolase (EC 3.3.2.1)
Operon artI-artQ-artM
  Sites: AATGAATTTTTAATCAAA at -97 (score 5); AAAGCATAATTATTGACA at -76 (score 4)
  artI (Shewmr7_0919): Arginine ABC transporter, substrate-binding protein
  artQ (Shewmr7_0918): Arginine ABC transporter, permease protein
  artM (Shewmr7_0917): Arginine ABC transporter, ATP-binding protein
Operon aprE
  Sites: TATGAGTATTTATTCATT at -190 (score 4.9); ATTTAATTTACAAACACT at -123 (score 3.8)
  aprE (Shewmr7_1455): Alkaline serine protease
Operon astB
  Sites: AGTCACTTTTTAATCAAA at -227 (score 4); AAGAAATAGTTATGCATT at -142 (score 3.6)
  astB (Shewmr7_1659): Succinylarginine dihydrolase (EC 3.5.3.23)
Operon ggt2
  Site: AATGAAAATAAATTCAGG at -25 (score 4.7)
  ggt2 (Shewmr7_2369): Gamma-glutamyltranspeptidase (EC 2.3.2.2)
Operon recN
  Sites: ACTGTATATAAATTCAGT at -71 (score 5.1); ACTGTTTATCAATACAGT at -49 (score 3.7)
  recN (Shewmr7_1170): DNA repair protein RecN
Operon SO4732
  Site: TTTAAATTCACATTCAGT at -106 (score 4.2)
  SO4732 (Shewmr7_4005): Conserved hypothetical protein
Operon astC-astA-astD-SO0620
  Sites: ATTGTGTAGTTATTCATA at -307 (score 4.1); TCTGACTAAATATGCTAA at -247 (score 4)
  astC (Shewmr7_3419): Acetylornithine aminotransferase (EC 2.6.1.11) / N-succinyl-L,L-diaminopimelate aminotransferase (EC 2.6.1.17) / Succinylornithine transaminase (EC 2.6.1.81)
  astA (Shewmr7_3418): Arginine N-succinyltransferase (EC 2.3.1.109)
  astD (Shewmr7_3417): Succinylglutamic semialdehyde dehydrogenase (EC 1.2.1.71)
  SO0620 (Shewmr7_3416): Conserved hypothetical protein
Operon argC
  Sites: ACTGAGTTATTAAGCAGT at -327 (score 4.4); TAAAAATATATATTCACA at -249 (score 4)
  argC (Shewmr7_0236): N-acetyl-gamma-glutamyl-phosphate reductase (EC 1.2.1.38)
Operon argB-argF-argG-argH
  Site: AATGCATAAAGATTCACT at -60 (score 4.9)
  argB (Shewmr7_0237): Acetylglutamate kinase (EC 2.7.2.8)
  argF (Shewmr7_0238): Ornithine carbamoyltransferase (EC 2.1.3.3)
  argG (Shewmr7_0239): Argininosuccinate synthase (EC 6.3.4.5)
  argH (Shewmr7_0240): Argininosuccinate lyase (EC 4.3.2.1)
Operon SO3392
  Sites: TTTGAACAAACATTCAAA at -84 (score 4.5); CTTGAATGATCGTTCAAA at -60 (score 3.9); CTTGAATGCATATTCAAG at -33 (score 4.2)
  SO3392 (Shewmr7_1229): NADH-dependent flavin oxidoreductase, Oye family
Operon argA
  Sites: AATGAGAATAAATTCTTT at -100 (score 3.8); GGTGAATTAAAATGCAAT at -79 (score 5.4)
  argA (Shewmr7_0362): N-acetylglutamate synthase (EC 2.3.1.1)
Operon speF-potE-SO0312
  Site: TTTGCATTTTTATGCAAG at -741 (score 4.9)
  speF (Shewmr7_0278): Ornithine decarboxylase (EC 4.1.1.17)
  potE (Shewmr7_0277): Putrescine/proton symporter, putrescine/ornithine antiporter PotE
  SO0312 (Shewmr7_0276): Predicted outer membrane porin
Operon potF-potG-potH-potI
  Sites: AGTGCTTTTAAATTGAAA at -427 (score 4.4); TGTGAAATCTCATTCAAT at -375 (score 4.2); TGTGCTTGTTAATGCAAG at -164 (score 4.2)
  potF (Shewmr7_3000): Putrescine ABC transporter, substrate-binding protein (TC 3.A.1.11.2)
  potG (Shewmr7_2999): Putrescine ABC transporter, ATP-binding protein (TC 3.A.1.11.2)
  potH (Shewmr7_2998): Putrescine ABC transporter, permease protein 1 (TC 3.A.1.11.2)
  potI (Shewmr7_2997): Putrescine ABC transporter, permease protein 2 (TC 3.A.1.11.2)
Operon SO1443
  Site: TATGCATATTAATTCAGA at -260 (score 5.2)
  SO1443 (Shewmr7_1767): Conserved hypothetical protein
Operon mcp(Arg)
  Sites: TATGAATTTATATTCATT at -274 (score 5.5); TGTGATTTTCAATTCAAT at -253 (score 4.8)
  mcp(Arg) (Shewmr7_3758): Methyl-accepting chemotaxis protein
Operon pbpG
  Site: GCTGCTTAGTTATTCATT at -189 (score 4.3)
  pbpG (Shewmr7_3195): D-alanyl-D-alanine endopeptidase
Operon omp(Arg)
  Sites: AATCACAAGTTATTCATT at -457 (score 3.5); TGTGCATAATTAATCGAC at -373 (score 3.9); ACTGAATGAAAGTGAATC at -105 (score 3.6)
  omp(Arg) (Shewmr7_2075): TonB-dependent receptor
Operon gltB-gltD
  Sites: AAAGAATAACAATTCACT at -359 (score 4.5); TTTGCAATAAAAATCACT at -313 (score 4.3)
  gltB (Shewmr7_2954): Glutamate synthase [NADPH] large chain (EC 1.4.1.13)
  gltD (Shewmr7_2955): Glutamate synthase [NADPH] small chain (EC 1.4.1.13)
Operon SO2753
  Sites: AATGCATTTGCAATCAAC at -445 (score 4.1); AATGCATAAAAATACACT at -172 (score 5)
  SO2753 (Shewmr7_2445): Prolyl endopeptidase (EC 3.4.21.26)
Operon argR
  Site: ACTGCATTTTTATTCATC at -93 (score 5.2)
  argR (Shewmr7_0613): Arginine metabolism transcriptional regulator ArgR
Operon oadG-oadA-oadB
  Sites: ATTCAATTTAAAGGCCAT at -322 (score 3.9); AACGAATGTTCATTTAAT at -176 (score 3.7)
  oadG (Shewmr7_3069): Oxaloacetate decarboxylase gamma chain (EC 4.1.1.3)
  oadA (Shewmr7_3068): Oxaloacetate decarboxylase, alpha chain (EC 4.1.1.3)
  oadB (Shewmr7_3067): Oxaloacetate decarboxylase, beta chain (EC 4.1.1.3)
Operon argW
  Site: GTTGAATGAAAATGCATC at -98 (score 4.8)
  argW (Shewmr7_1129): Predicted arginine uptake transporter, COG3314 family
